CF101
Rattus norvegicus, Comparative Toxicogenomics Database, MeSH C478920

CF101 results in decreased expression of mRNA:
- Adora3 (PMID 17101059)

CF101 results in decreased expression of protein:
- Adora3 (PMID 17101059)
